MNXR142180: Hyaluronate lyase

Reaction: beta-D-4-deoxy-Delta(4)-GlcpA-(1->3)-beta-D-GlcpNAc (MNXM1106091) + H(+) (MNXM1) + H2O (WATER) = beta-D-GlcpNAc-(1->4)-beta-D-GlcpA (MNXM731994)
Mass and charge balanced.
EC numbers: 4.2.2.1 (hyaluronate lyase)

The same reaction in each source database:
- ModelSEED rxn06170 (Hyaluronate lyase; R02465): Hyaluronate = H2O + 3-(4-Deoxy-beta-D-gluc-4-enuronosyl)-N-acetyl-D-glucosamine
